microRNA: hsa-miR-6895-3p
Species: Mus musculus
Database: miRTarBase
Content: experimentally tested microRNA to target interactions; genes are those of the organism named

Weak evidence from HITS-CLIP聽, PMID 24038734 (1):
Cd93
